Text mining of the figure suggests these Homo sapiens genes: BCL2, F7, IL16

Caption: Cerebral ischemia-reperfusion activates two major signaling pathways which exert an effect on NOD. (A) NF-κB pathway. Oxidative stress (OS) and inflammatory stimuli phosphorylate NIK. Subsequently, IKK phosphorylates NIK, which in turn phosphorylates IkB, resulting in Iκb degradation and NF-κB translocation and activation. This action exerts different effects depending on the cell line. In endothelial cells, NF-κB promotes a proinflammatory phenotype, with the expression of cellular adhesion molecules and proinflammatory cytokines that induce leukocyte migration to the ischemic territory and promote acute inflammation. In glial cells, NF-κB leads to the expression of iNOS, COX-2, and proinflammatory cytokines. These effects contribute to nitrosative, oxidative, and inflammatory damage. Finally, in neurons, NF-κB induces the expression of apoptosis pathways. NOD can act at different levels in this pathway: NOD-derived NO diffuses across target cell membranes, where it is able to nitrosylate kinases located upstream of NF-κB, such as IKK, thereby suppressing their ability to phosphorylate []. This inhibition prevents Iκb phosphorylation and its degradation; thus the release of NF-κB. NO can also increase Iκb gene transcription and stabilize the complex formed by Iκb and NF-κB []. Furthermore, NOD-derived NO is capable of nitrosylating directly into the p50 and p65 subunits of NF-κB, which blocks their ability to migrate to the nucleus []. All of these actions prevent the nuclear translocation of NF-κB, therefore the expression of their target genes []. (B) Cerebral ischemia-reperfusion increases nNOS activity, which enhances its NO production. This NO can react with free radicals to produce ONOO− and also activates the JNK3 pathway. The result is c-Jun phosphorylation and mitochondrial dysfunction, with an increase in Bcl2 phosphorylation and cytochrome C release into the cytoplasm. In addition, this activates caspase-3 and leads to neuronal apoptosis. NOD-derived NO downregulates neuronal apoptosis by inhibiting increased phosphorylation of JNK, c-Jun, and Bcl-2 []. This is achieved by S-nitrosylation of nNOS, which interferes with its NO production []. NO is also capable of nitrosylating caspase-3 directly []. All of these effects, along with an increase in CBF, reduce brain damage after the ischemia-reperfusion event. Bcl2, B-cell lymphoma 2; CBF, cerebral blood flow; COX-2, cyclooxygenase 2; Cytoc, cytochrome; ICAM, intercellular adhesion molecule; IkB, inhibitors of kB; IKK, Iκb kinase; IL-1β, interleukin 1 beta; iNOS, inducible nitric oxide synthase; JNK3, c-Jun N-terminal kinases 3; NF-κB, nuclear factor kappa B; NIK, NF-κB-inducing kinase; nNOS, neuronal nitric oxide synthase; NO, nitric oxide; NOD, nitric oxide donors; ONOO−, peroxynitrite; TNF-α, tumor necrosis factor alpha; [n] S-nitrosylation.
Paper: Nitric Oxide Donors as Neuroprotective Agents after an Ischemic Stroke-Related Inflammatory Reaction. Marisol Godínez-Rubí, et al. Oxid Med Cell Longev. 2013;2013:297357. PMC3649699, F2
Pathway figure: Cerebral ischemia-reperfusion activates two major signaling pathways which exert an effect on NOD
